Mechanism of action of FSH on adipocytes
FSH, Bone Mass, Body Fat, and Biological Aging. Mone Zaidi, et al. Endocrinology. 2018 Oct;159(10):3503-3514. PMC6134257, Figure 2

Mechanism of action of FSH on adipocytes. The newly described FSH signaling pathway opposes β3 adrenergic signaling. The latter is known to cause “beiging” via interaction of the β3 receptor with a Gαs protein that stimulates cAMP production and activates the MAPK p38 and the transcription factor ATF2, which then translocates to the nucleus to cause the transcriptional activation of the Ucp1 gene (, ). FSH opposes this action by interacting with a Gαi-coupled FSHR, also involving CREB-mediated pathway (, ).
